Organism: Homo sapiens
Source: CORUM
Purification: affinity chromatography technology
Reference: PMID 15469849

Subunits (2):
- AP3D1 (adaptor related protein complex 3 subunit delta 1): AP-3 complex subunit delta-1
- AP3S2 (adaptor related protein complex 3 subunit sigma 2): AP-3 complex subunit sigma-2

Complex: AP3D1-AP3S2 complex
Functions: protein targeting; intracellular protein transport; protein transport
